Type: protein
Organism: Homo sapiens

Targets:
- [this protein] up-regulates RAC1 (indirect). PMID 17562871
- [this protein] up-regulates LRRK2 by binding. PMID 21048939
- [this protein] down-regulates CBLC by binding. PMID 14505571

Regulator: ARHGEF7
Identifier: Q14155
Protein name: Rho guanine nucleotide exchange factor 7